Organism: Salmonella typhimurium (strain LT2 / SGSC1412 / ATCC 700720)

Sub-pathway: UDP-alpha-D-glucuronate from UDP-alpha-D-glucose
Step 1 of 1: UDP-glucose 6-dehydrogenase, gene udg (STM2080), UniProt Q04873, EC 1.1.1.22
  UDP-alpha-D-glucose + 2 NAD(+) + H2O = UDP-alpha-D-glucuronate + 2 NADH + 3 H(+) [RHEA:23596]

Pathway: UDP-alpha-D-glucuronate biosynthesis (nucleotide-sugar biosynthesis) in Salmonella typhimurium (strain LT2 / SGSC1412 / ATCC 700720).
